A drug

Properties:
* Formula: C19H19N7O6
* Exact mass: 441.1397
* Mol weight: 441.40

Efficacy:
* Anti-anemic, Hematopoietic, Supplement (this drug)

This drug is Folic acid (JP19/USP/INN).
KEGG drug D00070
Also called: Folicet (TN)

Products:
* FOLIC ACID (A-S Medication Solutions), FOLIC ACID (A-S Medication Solutions), FOLIC ACID (A-S Medication Solutions), FOLIC ACID (A-S Medication Solutions), FOLIC ACID (American Health Packaging), FOLIC ACID (Amneal Pharmaceuticals LLC), FOLIC ACID (Amneal Pharmaceuticals of New York LLC), FOLIC ACID (Aphena Pharma Solutions - Tennessee), FOLIC ACID (Aphena Pharma Solutions - Tennessee), FOLIC ACID (Aphena Pharma Solutions - Tennessee), FOLIC ACID (Aphena Pharma Solutions - Tennessee), FOLIC ACID (Aphena Pharma Solutions - Tennessee), FOLIC ACID (Aphena Pharma Solutions - Tennessee), FOLIC ACID (Ayurax), FOLIC ACID (Bryant Ranch Prepack), FOLIC ACID (Bryant Ranch Prepack), FOLIC ACID (Bryant Ranch Prepack), FOLIC ACID (Bryant Ranch Prepack), FOLIC ACID (Bryant Ranch Prepack), FOLIC ACID (Bryant Ranch Prepack), FOLIC ACID (Bryant Ranch Prepack), FOLIC ACID (Bryant Ranch Prepack), FOLIC ACID (Bryant Ranch Prepack), FOLIC ACID (Bryant Ranch Prepack), FOLIC ACID (Bryant Ranch Prepack), FOLIC ACID (Bryant Ranch Prepack), FOLIC ACID (Cadila Pharmaceuticals Limited), FOLIC ACID (Cardinal Health 107), FOLIC ACID (Cardinal Health 107), FOLIC ACID (Chartwell RX), FOLIC ACID (Coupler LLC), FOLIC ACID (DIRECT RX), FOLIC ACID (Fresenius Kabi USA), FOLIC ACID (Leading Pharma), FOLIC ACID (Major Pharmaceuticals), FOLIC ACID (Method Pharmaceuticals), FOLIC ACID (Modavar Pharmaceuticals LLC), FOLIC ACID (NCS HealthCare of KY), FOLIC ACID (Northwind Health Company), FOLIC ACID (NuCare Pharmaceuticals), FOLIC ACID (NuCare Pharmaceuticals), FOLIC ACID (NuCare Pharmaceuticals), FOLIC ACID (NuCare Pharmaceuticals), FOLIC ACID (PD-Rx Pharmaceuticals), FOLIC ACID (Preferred Pharmaceuticals), FOLIC ACID (Preferred Pharmaceuticals), FOLIC ACID (Preferred Pharmaceuticals), FOLIC ACID (Preferred Pharmaceuticals), FOLIC ACID (Proficient Rx LP), FOLIC ACID (Proficient Rx LP), FOLIC ACID (QUAGEN PHARMACEUTICALS LLC), FOLIC ACID (REMEDYREPACK), FOLIC ACID (REMEDYREPACK), FOLIC ACID (Rising Pharma Holdings), FOLIC ACID (SUNRISE PHARMACEUTICAL), FOLIC ACID (XGen Pharmaceuticals DJB)

Classification:
* Anatomical Therapeutic Chemical (ATC) classification > B BLOOD AND BLOOD FORMING ORGANS > B03 ANTIANEMIC PREPARATIONS > B03B VITAMIN B12 AND FOLIC ACID > B03BB Folic acid and derivatives > B03BB01 Folic acid
* Anatomical Therapeutic Chemical (ATC) classification > V VARIOUS > V04 DIAGNOSTIC AGENTS > V04C OTHER DIAGNOSTIC AGENTS > V04CX Other diagnostic agents > V04CX02 Folic acid
* USP drug classification > Electrolytes/Minerals/Metals/Vitamins > Vitamins > Folic Acid
* Therapeutic category of drugs in Japan > 3  Agents affecting metabolism > 31  Vitamins > 313  Vitamin B preparations > 3135  Folic acids
* Classification of Japanese OTC drugs > Agents for circulatory system and blood > 24 Anemia drugs
* Risk category of Japanese OTC drugs > Third-class OTC drugs > Inorganic and organic chemicals > Folic acid
* Drugs listed in the Japanese Pharmacopoeia > Chemicals

Comment:
* Same as: C00504
* Therapeutic category: 3135
* ATC code: B03BB01 V04CX02
* Chemical structure group: DG00176
* Product (DG00176): D00070<JP/US>
* Product (mixture): D08830<JP>

Cross-references:
* CAS: 59-30-3
* PubChem: 7847138
* ChEBI: 27470
* PDB-CCD: FOL[PDBj]
* LigandBox: D00070
* NIKKAJI: J1.392G
